1-Methoxypyrene (cpd19525) in ModelSEED biochemistry

formula C17H12O, charge 0, mass 232.0; SMILES COc1ccc2ccc3cccc4ccc1c2c34; InChIKey CPPFVJLHDNOVTN-UHFFFAOYSA-N

KEGG C18259

Formed in:
- S-Adenosyl-L-methionine + 1-Hydroxypyrene <=> S-Adenosyl-homocysteine + H+ + 1-Methoxypyrene (rxn16039, EC 2.1.1.-)
Consumed in:
- O2 + 2 H+ + 1-Methoxypyrene => H2O + 1-Methoxypyrene-6,7-oxide (rxn16040, EC 1.14.-.-)